Klf7 (MGI:MGI:1935151)
Organism: Mus musculus
Type: Gene Ontology causal activity model

Annotated activities:
- Klf7 has DNA binding [sequence similarity: PMID 15820306]
- Klf7 has DNA-binding transcription factor activity [direct assay: PMID 15964824]
- Klf7 acts causally upstream of or within positive regulation of DNA-templated transcription [direct assay: PMID 15964824]
- Klf7 acts causally upstream of or within dendrite morphogenesis [mutant phenotype: PMID 15964824]
- Klf7 acts causally upstream of or within axon guidance [mutant phenotype: PMID 15964824]
- Klf7 acts causally upstream of or within axonogenesis [mutant phenotype: PMID 15964824]